L-serine biosynthesis in Coxiella burnetii (strain Dugway 5J108-111)

Class: Amino-acid biosynthesis

Sub-pathway: L-serine from 3-phospho-D-glycerate
Step 2 of 3: Phosphoserine aminotransferase, gene serC (CBUD_1538), UniProt A9KCT6, EC 2.6.1.52
  O-phospho-L-serine + 2-oxoglutarate = 3-phosphooxypyruvate + L-glutamate [RHEA:14329]
  4-(phosphooxy)-L-threonine + 2-oxoglutarate = (R)-3-hydroxy-2-oxo-4-phosphooxybutanoate + L-glutamate [RHEA:16573]
  Cofactors: pyridoxal 5'-phosphate
  Location: Cytoplasm
  Function: Catalyzes the reversible conversion of 3-phosphohydroxypyruvate to phosphoserine and of 3-hydroxy-2-oxo-4-phosphonooxybutanoate to phosphohydroxythreonine.
  Evidence for the pathway: by sequence model
